Pathway figure: Prkar1a haploinsufficiency ameliorates the growth hormone excess phenotype in Aip-deficient mice
Paper: Prkar1a haploinsufficiency ameliorates the growth hormone excess phenotype in Aip-deficient mice. Marie Helene Schernthaner-Reiter, et al. Hum Mol Genet. 2020 Sep 1;29(17):2951-2961. PMC7566352, F5
Candidate Homo sapiens genes, from OCR of the figure and alias matching: AIP, AURKAIP1, ALPP, ATHS, SLPI, CCL27, ATRNL1, PDLIM3, NAT10, ASRGL1, PRKAR1A, PRKAR1B, PRKAR2A, PRKAR2B, PRKACA, PRKACB, PRKACG

Caption: Schematic model of the binding dynamics of Aip with R1α and Cα in somatotrophs of different mouse models, contributing to GH secretion and somatotropinoma formation. (A) In the wild-type mouse, the inactive cAMP-dependent protein kinase (PKA) holoenzyme separates into its subunits upon PKA pathway activation, where the active catalytic subunit Cα exerts its downstream effects. Aip can bind the holoenzyme as well as the unbound catalytic and regulatory (R1α) subunits, probably with different affinities. (B) During lower Aip levels, e.g. in the Aip+/− mouse, Aip binding to unbound Cα may be reduced thereby freeing Cα for an increased activation of downstream targets, leading to more PKA pathway activation, increased GH secretion and somatotroph tumor formation. (C) In the double heterozygous Aip+/−, Prkar1a+/− mouse, Aip that was previously bound to unbound R1α may now be free to bind to Cα, thereby inhibiting its catalytic activity and reducing GH secretion.
